Organism: Actinobacillus pleuropneumoniae serotype 5b (strain L20)

Sub-pathway: UMP from uracil
Step 1 of 1: Uracil phosphoribosyltransferase, gene upp (APL_0398), UniProt A3MZB6, EC 2.4.2.9
  UMP + diphosphate = 5-phospho-alpha-D-ribose 1-diphosphate + uracil [RHEA:13017]
  Cofactors: Mg(2+)
  Regulation: Allosterically activated by GTP.
  Function: Catalyzes the conversion of uracil and 5-phospho-alpha-D-ribose 1-diphosphate (PRPP) to UMP and diphosphate.
  Evidence for the pathway: by sequence model

Pathway: UMP biosynthesis via salvage pathway (pyrimidine metabolism) in Actinobacillus pleuropneumoniae serotype 5b (strain L20).
